# hsa-miR-5582-3p

Organism: Mus musculus
Source: miRTarBase
Content: experimentally tested microRNA to target interactions; genes are those of the organism named

Weak evidence from HITS-CLIP聽, PMID 24038734 (1):
Zfp106
